Curated lipid reactions of one Homo sapiens enzyme (SwissLipids):

1. 1,2-diacyl-sn-glycero-3-phosphoethanolamine + N-(hexadecanoyl)-sphinganine => 1,2-diacyl-sn-glycerol + N-hexadecanoyl-sphinganine-1-phosphoethanolamine (RHEA:42129)
2. 1,2-diacyl-sn-glycero-3-phosphoethanolamine + N-(hexadecanoyl)-4-hydroxysphinganine => 1,2-diacyl-sn-glycerol + N-hexadecanoyl-4-hydroxysphinganine-1-phosphoethanolamine (RHEA:42145)

The entry described above is SAMD8 (Sphingomyelin synthase-related protein 1, Q96LT4), Homo sapiens.